HAX1
Type: protein
Organism: Homo sapiens
Identifier: O00165
Protein name: HCLS1-associated protein X-1

Targets:
- HAX1 destabilizes ATP2A2 by binding. PMID 18971376
- HAX1 represses the expression of ATP2A2 by transcriptional regulation (indirect). PMID 18971376